Left side:
- 1-octadecanoyl-2-(4Z,7Z,10Z,13Z,16Z,19Z-docosahexaenoyl)-sn-glycero-3-phosphate [1-stearoyl-2-(4Z,7Z,10Z,13Z,16Z,19Z)-docosahexaenoyl-sn-glycero-3-phosphate(2−)]: CHEBI:77130; formula C43H71O8P, charge -2; SMILES CC/C=C\C/C=C\C/C=C\C/C=C\C/C=C\C/C=C\CCC(=O)O[C@H](COC(=O)CCCCCCCCCCCCCCCCC)COP(=O)([O-])[O-]
- H2O [water]: CHEBI:15377; formula H2O, charge 0; SMILES O
Right side:
- 1-octadecanoyl-2-(4Z,7Z,10Z,13Z,16Z,19Z-docosahexaenoyl)-sn-glycerol [1-stearoyl-2-(4Z,7Z,10Z,13Z,16Z,19Z)-docosahexaenoyl-sn-glycerol]: CHEBI:77129; formula C43H72O5, charge 0; SMILES CC/C=C\C/C=C\C/C=C\C/C=C\C/C=C\C/C=C\CCC(=O)O[C@@H](CO)COC(=O)CCCCCCCCCCCCCCCCC
- phosphate [hydrogenphosphate]: CHEBI:43474; formula HO4P, charge -2; SMILES O=P([O-])([O-])O
Reaction SMILES (left to right): CC/C=C\C/C=C\C/C=C\C/C=C\C/C=C\C/C=C\CCC(=O)O[C@H](COC(=O)CCCCCCCCCCCCCCCCC)COP(=O)([O-])[O-].[H]O[H]>>CC/C=C\C/C=C\C/C=C\C/C=C\C/C=C\C/C=C\CCC(=O)O[C@@H](CO)COC(=O)CCCCCCCCCCCCCCCCC.O=P([O-])([O-])O
Status: approved, chemically balanced.

Enzymes curated in Swiss-Prot (2 proteins, 2 organisms):
- Homo sapiens (Human): LPIN1, Phosphatidate phosphatase LPIN1 (Q14693; physiological direction left-to-right; experimental; PMID:20231281)
- Mus musculus (Mouse): Lpin1, Phosphatidate phosphatase LPIN1 (Q91ZP3; physiological direction left-to-right; by similarity)

Literature: PMID:20231281

These participants make up RHEA:43296: 1-octadecanoyl-2-(4Z,7Z,10Z,13Z,16Z,19Z-docosahexaenoyl)-sn-glycero-3-phosphate + H2O = 1-octadecanoyl-2-(4Z,7Z,10Z,13Z,16Z,19Z-docosahexaenoyl)-sn-glycerol + phosphate
Gene Ontology function: GO:0008195 phosphatidate phosphatase activity
Specific form of: a 1,2-diacyl-sn-glycero-3-phosphate + H2O = a 1,2-diacyl-sn-glycerol + phosphate (RHEA:27429)
